Reaction: Histidyltryptophyldiketopiperazine + Reduced flavin + O2 = Dehydrohistidyltryptophyldiketopiperazine + Flavin + 2 H2O
Not balanced or not checked.
Compounds:
- Histidyltryptophyldiketopiperazine (MNXM1100391; keggC:C22162), C17H17N5O2, charge 0, SMILES O=C1NC(CC2=CNC3=CC=CC=C23)C(=O)NC1CC1=CNC=N1
- Reduced flavin (MNXM728242; seedM:cpd21035), C12H11N4O2*, charge 0, SMILES [*]N1C2=CC(C)=C(C)C=C2NC2C(=O)NC(=O)N=C21
- O2 (MNXM735438; chebi:15379), O2, charge 0, SMILES O=O
- Dehydrohistidyltryptophyldiketopiperazine (MNXM1100738; chebi:182170), C17H15N5O2, charge 0, SMILES O=C1NC(CC2=CNC3=C2C=CC=C3)C(=O)N/C1=C/C1=CN=CN1
- Flavin (MNXM729101; seedM:cpd11630), C12H9N4O2*, charge 0, SMILES [*]N1C2=CC(C)=C(C)C=C2N=C2C(=O)NC(=O)N=C21
- H2O (WATER; mnx:WATER), H2O, charge 0, SMILES [H]O[H]

The same reaction in each source database:
- ModelSEED: O2 + Reduced flavin + HTD = 2 H2O + H+ + Flavin + DHTD

Names: cytochrome P450 dependent histidyltryptophanyldiketopiperazine oxidoreductase

Source identifiers: ModelSEED rxn40809
MetaNetX MNXR183680
